Organism: Thermococcus kodakarensis (strain ATCC BAA-918 / JCM 12380 / KOD1) (Pyrococcus kodakaraensis (strain KOD1))

Member: Flavin-dependent thymidylate synthase, gene thyX (TK0870), UniProt Q5JI17, EC 2.1.1.148
  dUMP + (6R)-5,10-methylene-5,6,7,8-tetrahydrofolate + NADPH + H(+) = dTMP + (6S)-5,6,7,8-tetrahydrofolate + NADP(+) [RHEA:29043]
  Cofactors: FAD
  Function: Catalyzes the reductive methylation of 2'-deoxyuridine-5'-monophosphate (dUMP) to 2'-deoxythymidine-5'-monophosphate (dTMP) while utilizing 5,10-methylenetetrahydrofolate (mTHF) as the methyl donor, and NADPH and FADH(2) as the reductant.
  Evidence for the pathway: by sequence model

Pathway: dTTP biosynthesis (pyrimidine metabolism) in Thermococcus kodakarensis (strain ATCC BAA-918 / JCM 12380 / KOD1) (Pyrococcus kodakaraensis (strain KOD1)).
